MetaCyc pathway: pyocyanin biosynthesis

2 reactions in ModelSEED biochemistry, ordered through shared intermediates.

1. rxn22219 | 5-methyl-phenazine-1-carboxylate N-methyltransferase | S-Adenosyl-L-methionine + phenazine-1-carboxylic acid <=> S-Adenosyl-homocysteine + 5-methyl-phenazine-1-carboxylate | EC 2.1.1.-, 2.1.1.327
2. rxn22220 | pyocyanin hydroxylase | NADH + O2 + H+ + 5-methyl-phenazine-1-carboxylate => H2O + NAD + CO2 + Pyocyanine | EC 1.14.13.-

Classes: Antibiotic Biosynthesis; Secondary Metabolite Biosynthesis